ecoli (BOUNDS) (SBML model, repository matthiaskoenig/sbmlutils)

E.coli core DFBA model
Model version: 6
BOUNDS submodel
Submodel for dynamically calculating the flux bounds. The dynamically changing flux bounds are the input to the FBA model.
Description
This is a metabolism model of Escherichia coli str. K-12 substr. MG1655 in SBML format.
The content of this model has been carefully created in a manual research effort. This file has been exported from the software COBRApy and further processed with the JSBML-based ModelPolisher application.
Copyright © 2016 The Regents of the University of California.
Redistribution and use of any part of this model from BiGG Models knowledge-base, with or without modification, are permitted provided that the following conditions are met:
Redistributions of this SBML file must retain the above copyright notice, this list of conditions and the following disclaimer.
Redistributions in a different form must reproduce the above copyright notice, this list of conditions and the following disclaimer in the documentation and/or other materials provided with the distribution.
For specific licensing terms about this particular model and regulations of commercial use, see this model in BiGG Models knowledge-base.
References When using content from BiGG Models knowledge-base in your research works, please cite
King ZA, Lu JS, Dräger A, Miller PC, Federowicz S, Lerman JA, Ebrahim A, Palsson BO, and Lewis NE. (2015). BiGG Models: A platform for integrating, standardizing, and sharing genome-scale models. Nucl Acids Res. doi:10.1093/nar/gkv1049

Compartments: bioreactor (size 1)

Species
- Phosphate: symbol pi_e; initial 1
- Formate: symbol for_e; initial 1
- H+: symbol h_e; initial 1
- O2: symbol o2_e; initial 1
- D-Lactate: symbol lac__D_e; initial 1
- Pyruvate: symbol pyr_e; initial 1
- Ethanol: symbol etoh_e; initial 1
- L-Glutamine: symbol gln__L_e; initial 1
- 2-Oxoglutarate: symbol akg_e; initial 1
- CO2: symbol co2_e; initial 1
- Acetaldehyde: symbol acald_e; initial 1
- L-Glutamate: symbol glu__L_e; initial 1
- L-Malate: symbol mal__L_e; initial 1
- biomass: symbol X; initial 1
- Fumarate: symbol fum_e; initial 1
- D-Fructose: symbol fru_e; initial 1
- Succinate: symbol succ_e; initial 1
- H2O: symbol h2o_e; initial 1
- Ammonium: symbol nh4_e; initial 1
- Acetate: symbol ac_e; initial 1
- D-Glucose: symbol glc__D_e; initial 1

Rules and equations
- lb_EX_pi_e = max(fbalb_EX_pi_e, (-pi_e) * bioreactor / dt)
- lb_EX_for_e = max(fbalb_EX_for_e, (-for_e) * bioreactor / dt)
- lb_EX_h_e = max(fbalb_EX_h_e, (-h_e) * bioreactor / dt)
- lb_EX_o2_e = max(fbalb_EX_o2_e, (-o2_e) * bioreactor / dt)
- lb_EX_lac__D_e = max(fbalb_EX_lac__D_e, (-lac__D_e) * bioreactor / dt)
- lb_EX_pyr_e = max(fbalb_EX_pyr_e, (-pyr_e) * bioreactor / dt)
- lb_EX_etoh_e = max(fbalb_EX_etoh_e, (-etoh_e) * bioreactor / dt)
- lb_EX_gln__L_e = max(fbalb_EX_gln__L_e, (-gln__L_e) * bioreactor / dt)
- lb_EX_akg_e = max(fbalb_EX_akg_e, (-akg_e) * bioreactor / dt)
- lb_EX_co2_e = max(fbalb_EX_co2_e, (-co2_e) * bioreactor / dt)
- lb_EX_acald_e = max(fbalb_EX_acald_e, (-acald_e) * bioreactor / dt)
- lb_EX_glu__L_e = max(fbalb_EX_glu__L_e, (-glu__L_e) * bioreactor / dt)
- lb_EX_mal__L_e = max(fbalb_EX_mal__L_e, (-mal__L_e) * bioreactor / dt)
- lb_EX_X = max(fbalb_EX_X, (-X) * bioreactor / dt)
- lb_EX_fum_e = max(fbalb_EX_fum_e, (-fum_e) * bioreactor / dt)
- lb_EX_fru_e = max(fbalb_EX_fru_e, (-fru_e) * bioreactor / dt)
- lb_EX_succ_e = max(fbalb_EX_succ_e, (-succ_e) * bioreactor / dt)
- lb_EX_h2o_e = max(fbalb_EX_h2o_e, (-h2o_e) * bioreactor / dt)
- lb_EX_nh4_e = max(fbalb_EX_nh4_e, (-nh4_e) * bioreactor / dt)
- lb_EX_ac_e = max(fbalb_EX_ac_e, (-ac_e) * bioreactor / dt)
- lb_EX_glc__D_e = max(fbalb_EX_glc__D_e, (-glc__D_e) * bioreactor / dt)

Functions
- max(x, y) = {x if x > y; otherwise y}
- min(x, y) = {x if x < y; otherwise y}

Parameters
dt = 0.1 3600*second; ub_EX_pi_e = 1000 10^-3 mole 3600*second^-1; ub_EX_for_e = 1000 10^-3 mole 3600*second^-1; ub_EX_h_e = 1000 10^-3 mole 3600*second^-1; ub_EX_o2_e = 1000 10^-3 mole 3600*second^-1; ub_EX_lac__D_e = 1000 10^-3 mole 3600*second^-1; ub_EX_pyr_e = 1000 10^-3 mole 3600*second^-1; ub_EX_etoh_e = 1000 10^-3 mole 3600*second^-1; ub_EX_gln__L_e = 1000 10^-3 mole 3600*second^-1; ub_EX_akg_e = 1000 10^-3 mole 3600*second^-1; ub_EX_co2_e = 1000 10^-3 mole 3600*second^-1; ub_EX_acald_e = 1000 10^-3 mole 3600*second^-1
ub_EX_glu__L_e = 1000 10^-3 mole 3600*second^-1; ub_EX_mal__L_e = 1000 10^-3 mole 3600*second^-1; ub_EX_X = 1000 10^-3 mole 3600*second^-1; ub_EX_fum_e = 1000 10^-3 mole 3600*second^-1; ub_EX_fru_e = 1000 10^-3 mole 3600*second^-1; ub_EX_succ_e = 1000 10^-3 mole 3600*second^-1; ub_EX_h2o_e = 1000 10^-3 mole 3600*second^-1; ub_EX_nh4_e = 1000 10^-3 mole 3600*second^-1; ub_EX_ac_e = 1000 10^-3 mole 3600*second^-1; ub_EX_glc__D_e = 1000 10^-3 mole 3600*second^-1; fbalb_EX_pi_e = -1000 10^-3 mole 3600*second^-1; fbalb_EX_for_e = 0 10^-3 mole 3600*second^-1
fbalb_EX_h_e = -1000 10^-3 mole 3600*second^-1; fbalb_EX_o2_e = -1000 10^-3 mole 3600*second^-1; fbalb_EX_lac__D_e = 0 10^-3 mole 3600*second^-1; fbalb_EX_pyr_e = 0 10^-3 mole 3600*second^-1; fbalb_EX_etoh_e = 0 10^-3 mole 3600*second^-1; fbalb_EX_gln__L_e = 0 10^-3 mole 3600*second^-1; fbalb_EX_akg_e = 0 10^-3 mole 3600*second^-1; fbalb_EX_co2_e = -1000 10^-3 mole 3600*second^-1; fbalb_EX_acald_e = 0 10^-3 mole 3600*second^-1; fbalb_EX_glu__L_e = 0 10^-3 mole 3600*second^-1; fbalb_EX_mal__L_e = 0 10^-3 mole 3600*second^-1; fbalb_EX_X = 0 10^-3 mole 3600*second^-1
fbalb_EX_fum_e = 0 10^-3 mole 3600*second^-1; fbalb_EX_fru_e = 0 10^-3 mole 3600*second^-1; fbalb_EX_succ_e = 0 10^-3 mole 3600*second^-1; fbalb_EX_h2o_e = -1000 10^-3 mole 3600*second^-1; fbalb_EX_nh4_e = -1000 10^-3 mole 3600*second^-1; fbalb_EX_ac_e = 0 10^-3 mole 3600*second^-1; fbalb_EX_glc__D_e = -10 10^-3 mole 3600*second^-1